# Cdh1
Organism: Mus musculus
Protein name: Cadherin-1

Receptors in cell-cell communication lists:
- Klrg1 (Killer cell lectin-like receptor subfamily G member 1): listed by Cain 2020, CellChatDB v2, CellTalkDB, ConnectomeDB2025, LIANA mouse consensus, NicheNet v1, Skelly 2018; CDH1 signalling; cell-cell contact; predicted; PMID 19604491, 16461340
- Egfr (Epidermal growth factor receptor): listed by Baccin 2020, Cain 2020, CellTalkDB, LIANA mouse consensus, NicheNet v1, Skelly 2018; predicted; membrane ligand; curators' verdict: not expressed; PMID 29093447, 29487179, 10969083
- Ptprm (Receptor-type tyrosine-protein phosphatase mu): listed by Baccin 2020, Cain 2020, CellTalkDB, LIANA mouse consensus, NicheNet v1, Skelly 2018; predicted; membrane ligand; curators' verdict: not expressed; PMID 9531566, 7642713, 15588985
- Igf1r (Insulin-like growth factor 1 receptor): listed by Baccin 2020, Cain 2020, CellTalkDB, LIANA mouse consensus, Skelly 2018; membrane ligand; curators' verdict: not expressed; PMID 29941485
- Itgae (Integrin alpha-E): listed by Cain 2020, CellTalkDB, ConnectomeDB2025, NicheNet v1, Skelly 2018; inferred from the human pair; PMID 17325197, 10790430, 12434297, 7969453, 9233649, 9425167
- Itgb7 (Integrin beta-7): listed by Cain 2020, CellTalkDB, ConnectomeDB2025, NicheNet v1, Skelly 2018; inferred from the human pair; PMID 7969453, 9425167
- Ptprf (Receptor-type tyrosine-protein phosphatase F): listed by Baccin 2020, Cain 2020, LIANA mouse consensus, NicheNet v1, Skelly 2018; predicted; membrane ligand; curators' verdict: not expressed; PMID 12095414
- Cdh2 (Cadherin-2): listed by Cain 2020, LIANA mouse consensus, NicheNet v1, Skelly 2018; predicted
- Cdh1 (Cadherin-1): listed by CellChatDB v2, ConnectomeDB2025, NicheNet v1; CDH signalling; cell-cell contact; KEGG: mmu04514; inferred from the human pair; PMID 17392517
- Erbb3 (Receptor tyrosine-protein kinase erbB-3): listed by Cain 2020, LIANA mouse consensus, Skelly 2018
- Fgfr1 (Fibroblast growth factor receptor 1): listed by CellTalkDB, ConnectomeDB2025, NicheNet v1; predicted; PMID 26420260
- Itga2+Itgb1: listed by Baccin 2020, CellChatDB v2, LIANA mouse consensus; CDH1 signalling; cell-cell contact; membrane ligand; curators' verdict: correct; PMID 12392763, 11413131
- Itgae+Itgb7: listed by Baccin 2020, CellChatDB v2, LIANA mouse consensus; CDH1 signalling; cell-cell contact; membrane ligand; curators' verdict: correct; PMID 9425167, 12392763
- Lrp5 (Low-density lipoprotein receptor-related protein 5): listed by Cain 2020, LIANA mouse consensus, Skelly 2018
- Ptprj (Receptor-type tyrosine-protein phosphatase eta): listed by CellTalkDB, ConnectomeDB2025; inferred from the human pair; PMID 28926625
- Boc (Brother of CDO): listed by NicheNet v1; predicted
- Cdh10 (Cadherin-10): listed by NicheNet v1; predicted
- Cdh3 (Cadherin-3): listed by NicheNet v1; predicted
- Cdon (Cell adhesion molecule-related/down-regulated by oncogenes): listed by NicheNet v1; predicted
- Cftr (Cystic fibrosis transmembrane conductance regulator): listed by NicheNet v1; predicted
- Ddr1 (Epithelial discoidin domain-containing receptor 1): listed by NicheNet v1; predicted
- Ddr2 (Discoidin domain-containing receptor 2): listed by NicheNet v1; predicted
- Erbb2 (Receptor tyrosine-protein kinase erbB-2): listed by NicheNet v1; predicted
- Itga2 (Integrin alpha-2): listed by ConnectomeDB2025; inferred from the human pair; PMID 12392763
- Itgb1 (Integrin beta-1): listed by ConnectomeDB2025; inferred from the human pair; PMID 12392763
- Kdr (Vascular endothelial growth factor receptor 2): listed by NicheNet v1; predicted
- Krt1 (Keratin, type II cytoskeletal 1): listed by NicheNet v1; predicted
- Lrp6 (Low-density lipoprotein receptor-related protein 6): listed by NicheNet v1; predicted
- Met (Hepatocyte growth factor receptor): listed by NicheNet v1; predicted
- Ncstn (Nicastrin): listed by NicheNet v1; predicted
- Pkd1 (Polycystin-1): listed by NicheNet v1; predicted
- Pvr: listed by NicheNet v1; predicted
- Rack1 (Small ribosomal subunit protein RACK1): listed by NicheNet v1; predicted
- Slc1a5 (Neutral amino acid transporter B(0)): listed by NicheNet v1; predicted
- Trpv1 (Transient receptor potential cation channel subfamily V member 1): listed by NicheNet v1; predicted
- Trpv4 (Transient receptor potential cation channel subfamily V member 4): listed by NicheNet v1; predicted